Source: MetaCyc pathway diagram

Processes:
1. chorismate => 3-[(1-carboxyvinyl)oxy]benzoate + H2O
   catalysed by: Acel_0261; Cj1285c; MqnA
2. 3-[(1-carboxyvinyl)oxy]benzoate + H2O + SAM => 6-amino-6-deoxyfutalosine + hydrogencarbonate + H+ + met
   catalysed by: MqnE
3. 6-amino-6-deoxyfutalosine + H2O => adenine + dehypoxanthine futalosine
   catalysed by: aminodeoxyfutalosine nucleosidase; Pfs; MqnB
4. SAM + dehypoxanthine futalosine => met + cyclic dehypoxanthine futalosine + H+ + 5'-deoxyadenosine
   catalysed by: MqnC
5. cyclic dehypoxanthine futalosine => 1,4-dihydroxy-6-naphthoate + an unknown compound
   catalysed by: MqnD
6. (2E,6E)-farnesyl diphosphate + 3 IPP => all-trans-hexaprenyl diphosphate + 3 diphosphate
   catalysed by: hexaprenyl diphosphate synthase; hexaprenyl-diphosphate synthase; hexaprenyl diphosphate synthase (hexaprenyl diphosphate synthase component B, hexaprenyl diphosphate synthase component A)
7. all-trans-hexaprenyl diphosphate + 1,4-dihydroxy-6-naphthoate + H+ => CO2 + demethylmenaquinol-6 + diphosphate

This is the pathway superpathway of demethylmenaquinol-6 biosynthesis II

Identifier: PWY-7373
